MNXR187882: reaction in the MetaNetX namespace

Reaction: 4alpha-formyl,4beta,14alpha-dimethyl-9beta,19-cyclo-5alpha-cholest-24-en-3beta-ol + 2 FERRICYTOCHROME-B5 + 2 H2O = 30-hydroxycycloartenol + 2 FERROCYTOCHROME-B5 + O2
Not balanced or not checked.
Compounds:
- 4alpha-formyl,4beta,14alpha-dimethyl-9beta,19-cyclo-5alpha-cholest-24-en-3beta-ol (MNXM10251; seedM:cpd23639), C30H48O2, charge 0, SMILES CC(C)=CCC[C@@H](C)[C@H]1CC[C@@]2(C)[C@@H]3CC[C@@H]4C5(CC[C@H](O)[C@@]4(C)C=O)CC35CC[C@]12C
- FERRICYTOCHROME-B5 (MNXM726595; seedM:cpd27029), C34H30FeN4O4*, charge -1, SMILES [*][Fe-]123N4C5=CC6=C(C=C)C(C)=C(C=C7C(C)=C(CCC(=O)[O-])C(=[N+]71)[CH+]C1=C(CCC(=O)[O-])C(C)=C(C=C4C(C=C)=C5C)N12)N63
- H2O (WATER; mnx:WATER), H2O, charge 0, SMILES [H]O[H]
- 30-hydroxycycloartenol (MNXM484573; seedM:cpd23637), C30H50O2, charge 0, SMILES CC(C)=CCC[C@@H](C)[C@H]1CC[C@@]2(C)[C@@H]3CC[C@@H]4C5(CC[C@H](O)[C@@]4(C)CO)CC35CC[C@]12C
- FERROCYTOCHROME-B5 (MNXM726613; seedM:cpd27031), C34H30FeN4O4*, charge -2, SMILES [*][Fe-2]123N4C5=CC6=C(C=C)C(C)=C(C=C7C(C)=C(CCC(=O)[O-])C(=[N+]71)[CH+]C1=C(CCC(=O)[O-])C(C)=C(C=C4C(C=C)=C5C)N12)N63
- O2 (MNXM735438; chebi:15379), O2, charge 0, SMILES O=O

The same reaction in each source database:
- ModelSEED rxn48242: O2 + 2 H+ + 30-hydroxycycloartenol + 2 FERROCYTOCHROME-B5 = 2 H2O + 4alpha-formyl,4beta,14alpha-dimethyl-9beta,19-cyclo-5alpha-cholest-24-en-3beta-ol + 2 FERRICYTOCHROME-B5
